AMPK (5'-AMP-activated protein kinase)
Signalling relations curated in SPIKE. Organism: Homo sapiens.

- Complex with members: PRKAA1, PRKAB1, PRKAG1, PRKAG2, PRKAB2, PRKAG3, PRKAA2
- Upstream: CAMKK2 activates (+) AMPK by phosphorylation, acting on PRKAG1 [Hyer-Hansen 2007, PMID 17244528] [Woods 2005, PMID 16054096]
- Upstream: AMP activates (+) AMPK by physical interaction, acting on PRKAA1 [Hardie 1999, PMID 10207618]
- Upstream: STK11 activates (+) AMPK by phosphorylation, acting on PRKAG1 [Hardie, DG 2004, PMID 15509864] [Findlay 2005, PMID 15661536]
- Upstream: PPM1A inhibits (-) AMPK by dephosphorylation, acting on PRKAG1 [Li 2010, PMID 20010958]
- Downstream: AMPK inhibits (-) CRTC2 by phosphorylation [Sherman 2010, PMID 20864035]
- Downstream: AMPK activates (+) TSC2 by phosphorylation [Corradetti 2004, PMID 15231735]
- Downstream: AMPK inhibits (-) RPTOR by phosphorylation [Gwinn 2008, PMID 18439900]
- Downstream: AMPK inhibits (-) HMGCR by mrna stability [Clarke 1990, PMID 2369897]
- Downstream: AMPK inhibits (-) ACACA by phosphorylation [Chen 2000, PMID 11052978]
- Downstream: AMPK activates (+) TP53 by phosphorylation [Jones 2005, PMID 15866171]
- Downstream: AMPK activates (+) CDKN1B by phosphorylation [Liang 2007, PMID 17237771]
- Downstream: AMPK activates (+) ULK1 by phosphorylation [Kim 2011, PMID 21258367]
- Downstream: AMPK inhibits (-) EEF2 by phosphorylation [White-Gilbertson 2008, PMID 18353705]
- Downstream: AMPK inhibits (-) MLXIPL by phosphorylation [Kawaguchi 2002, PMID 11724780]